14,15-Epoxyemindole SB (cpd31170) in ModelSEED biochemistry

formula C28H39NO2, charge 0, mass 421.2981; SMILES CC1(C)O[C@@H]1CC[C@]1(C)[C@@H](O)CC[C@@]2(C)[C@H]1CC[C@H]1Cc3c([nH]c4ccccc34)[C@@]12C; InChIKey MGMVWCQTEHKAMT-LGMOUBFGSA-N

Synonyms: 14,15-epoxyemindole-SB

KEGG C20529; MetaCyc CPD-16740

Formed in:
- NADPH + O2 + H+ + Emindole SB => H2O + NADP + 14,15-Epoxyemindole SB (rxn40174)
Consumed in:
- 14,15-Epoxyemindole SB <=> Paspaline (rxn40176)